Schematic representation of MAPK modules and scaffolding proteins of the yeast mating (A) and the high-osmolarity signaling (B) pathways
Walking pathways at Heidelberg. Xosé R. Bustelo, et al. EMBO Rep. 2002 Nov;3(11):1023-1028. PMC1307592, F1

Schematic representation of MAPK modules and scaffolding proteins of the yeast mating (A) and the high-osmolarity signaling (B) pathways. (C) A Ste5/Pbs2 chimera is capable of responding to a signal for one pathway (α factor) with a response appropriate to the other (high osmolarity). Defective binding sites for interacting proteins are indicated by crossed bars.
